m-cresol degradation (MetaCyc pathway; reactions matched in BKMS-react)

1. 3-Cresol + Oxygen + NADH + H+ <=> 3-Hydroxybenzyl alcohol + NAD+ + H2O
   enzyme:  (EC 1.14.13)
   note: xylenol methylhydroxylase; natural substrates
   ids: KEGG R07665; MetaCyc 3-5-XYLENOL-METHYLHYDROXYLASE-RXN
2. 3-hydroxybenzyl alcohol + NAD+ = 3-hydroxybenzaldehyde + NADH
   enzyme: aryl-alcohol dehydrogenase (EC 1.1.1.90) [Homo sapiens ADH1B, ADH1C]
   note: This is a specific instance of the generic reaction with |FRAME: EC-1.1.1.90|.  Note that there is a closely related enzyme, |FRAME: EC-1.1.1.97|, which uses NADP+. However, the enzymes from |FRAME: ORG-5928| appear to be highly specific for NAD+ |CITS: [743216]|.; natural substrates
   ids: MetaCyc BENZYL-ALCOHOL-DEHYDROGENASE-RXN; BRENDA BS257268
3. 3-hydroxybenzaldehyde + NADP+ + H2O = 3-hydroxybenzoate + NADPH + H+
   enzyme: aldehyde dehydrogenase [NAD(P)+] (EC 1.2.1.5) [Homo sapiens ALDH3A1, ALDH3B1; Mus musculus Aldh3a1, Aldh3b1; Saccharomyces cerevisiae S288C ALD4]; benzaldehyde dehydrogenase (NADP+) (EC 1.2.1.7) [Homo sapiens ALDH3A1, ALDH3B1; Mus musculus Aldh3a1, Aldh3b1]
   note: natural substrates
   ids: KEGG R07666; MetaCyc 3-OH-BENZALDEHYDE-DEHYDROG-NADP+-RXN; BRENDA BS231674
4. 3-hydroxybenzoate + NADH + H+ + O2 = 2,5-dihydroxybenzoate + NAD+ + H2O
   enzyme: 3-hydroxybenzoate 6-monooxygenase (EC 1.14.13.24)
   note: natural substrates
   ids: KEGG R02589; MetaCyc 3-HYDROXYBENZOATE-6-MONOOXYGENASE-RXN; SABIO-RK 2495; BRENDA BR40429
5. 3-hydroxybenzoate + NADPH + H+ + O2 = 3,4-dihydroxybenzoate + NADP+ + H2O
   enzyme: 4-hydroxybenzoate 3-monooxygenase (EC 1.14.13.2); 3-hydroxybenzoate 4-monooxygenase (EC 1.14.13.23)
   note: natural substrates
   ids: KEGG R01628; MetaCyc 3-HYDROXYBENZOATE-4-MONOOXYGENASE-RXN; BRENDA BR40430
Gene names in square brackets are Swiss-Prot proteins with that EC number.